LiuR regulon
Shewanella frigidimarina NCIMB 400, RegPrecise 3

Biological process: Branched-chain amino acid degradation
Regulator family: MerR
Regulator locus tag: Sfri_2726
Regulog: LiuR - Shewanellaceae
Regulator type: Transcription factor
Regulation mode: repressor
Size: 29 genes in 9 operons
Method: comparative genomics reconstruction; positions are relative to the first gene's start codon

Regulated operons:
- ldh. Site: CTTTACGTTTACGTAAAG at -195 (score 6.4). Genes: ldh (Sfri_2265): leucine dehydrogenase.
- gltB-gltD. Site: GTTTACGTTAACGTCAAG at -186 (score 6.2). Genes: gltB (Sfri_2951): glutamate synthase, large subunit; gltD (Sfri_2952): glutamate synthase, small subunit.
- aceB-Sfri_1102. Site: TGTTACGTTTACGTAAAG at -615 (score 5.6). Genes: aceB (Sfri_1101): malate synthase A; Sfri_1102: isocitrate lyase.
- thrA-thrB-thrC. Site: GTTTACGTCAACGTTAGA at -436 (score 4.8). Genes: thrA (Sfri_2906): aspartate kinase; thrB (Sfri_2905): homoserine kinase; thrC (Sfri_2904): threonine synthase.
- liuR-liuA-liuB-liuC-liuD-liuE-liuF-liuG. Site: CTTTACCTTTACGTAAAC at -59 (score 6). Genes: liuR (Sfri_2726): branched chain amino acid metabolism regulator, MerR family; liuA (Sfri_2727): isovaleryl-CoA dehydrogenase; liuB (Sfri_2728): 3-methylcrotonyl CoA carboxylase, beta subunit; liuC (Sfri_2729): methylglutaconyl-CoA hydratase; liuD (Sfri_2730): methylcrotonyl-CoA carboxylase, biotin-containing subunit; liuE (Sfri_2731): hydroxymethylglutaryl-CoA lyase; liuF (Sfri_2732): acetyl-CoA:acetoacetate-CoA transferase, beta subunit; liuG (Sfri_2733): acetyl-CoA:acetoacetate-CoA transferase, alpha subunit.
- ivdA-ivdB-ivdC-ivdD-ivdE-ivdF-ivdG. Site: CTTTACGTTCGCGTCAAC at -78 (score 5.6). Genes: ivdA (Sfri_1338): 3-ketoacyl-CoA thiolase; ivdB (Sfri_1339): methylmalonate-semialdehyde dehydrogenase; ivdC (Sfri_1340): branched-chain acyl-CoA dehydrogenase; ivdD (Sfri_1341): enoyl-CoA hydratase; ivdE (Sfri_1342): 3-hydroxyisobutyryl-CoA hydrolase; ivdF (Sfri_1343): 3-hydroxyisobutyrate dehydrogenase; ivdG (Sfri_1344): 3-hydroxyacyl-CoA dehydrogenase.
- tyrR. Site: TGTTACGTTAACGTAACA at -140 (score 5.1). Genes: tyrR (Sfri_1330): aromatic amino acid biosynthesis/transport transciptional regulator.
- etfB-etfA. Site: ATTGACGTTAACGTTAAC at -99 (score 5.2). Genes: etfB (Sfri_2748): electron transfer flavoprotein, beta subunit; etfA (Sfri_2747): electron transfer flavoprotein, alpha subunit.
- bkdA1-bkdA2-bkdB. Site: GTTTACGTTAACGTAATG at -86 (score 6.2). Genes: bkdA1 (Sfri_1935): 3-methyl-2-oxobutanoate dehydrogenase complex, E1 component, alpha subunit; bkdA2 (Sfri_1936): 3-methyl-2-oxobutanoate dehydrogenase complex, E1 component, beta subuni; bkdB (Sfri_1937): 3-methyl-2-oxobutanoate dehydrogenase complex, E2 component.
